MARCHF2 (membrane associated ring-CH-type finger 2)
Homo sapiens, UbiBrowser, known E3 ligase substrates

E3 family: RING

Substrates (6):
- CD86 (CD86 molecule): E3 ubiquitin-protein ligase that may mediate ubiquitination of TFRC and CD86, and promote their subsequent endocytosis and sorting to lysosomes via multivesicular bodies
- CFTR (CF transmembrane conductance regulator): PMID 23818989
- DLG1 (discs large MAGUK scaffold protein 1): PMID 22199232
- ERGIC3 (ERGIC and golgi 3): Here, we report that MARCH2 directs ubiquitination and subsequent degradation of ERGIC3 and that MARCH2 depletion increases endogenous ERGIC3 levels; PMID 31142615
- IKBKG (inhibitor of nuclear factor kappa B kinase regulatory subunit gamma): MARCH2 interacted directly with NEMO during the late phase of infection and catalyzed K‐48‐linked ubiquitination of Lys326 on NEMO, which resulted in its degradation.; PMID 32935379
- TFRC (transferrin receptor): E3 ubiquitin-protein ligase that may mediate ubiquitination of TFRC and CD86, and promote their subsequent endocytosis and sorting to lysosomes via multivesicular bodies
